Organism: Mus musculus

Ligands in cell-cell communication lists:
1. Arhgdib (Rho GDP-dissociation inhibitor 2): listed by Ding 2016

Receptor: Casp7
Protein name: Caspase-7